EC 4.2.3.97: (-)-delta-cadinene synthase

Class: Lyases (EC 4.-.-.-) > Carbon-oxygen lyases (EC 4.2.-.-) > Acting on phosphates (EC 4.2.3.-)
Reaction catalysed:
- (2E,6E)-farnesyl diphosphate = (-)-delta-cadinene + diphosphate
Rhea reactions: (2E,6E)-farnesyl diphosphate = (-)-delta-cadinene + diphosphate (RHEA:32015)
Comments:
- The cyclization mechanism involves an intermediate nerolidyl diphosphate leading to a helminthogermacradienyl cation.
- Following a 1,3-hydride shift of the original 1-pro-S hydrogen of (2E,6E)-farnesyl diphosphate, cyclization and deprotonation gives (-)-delta-cadinene.

Swiss-Prot proteins (1 in 1 organisms):
- Streptomyces clavuligerus: SCreLAV_p0328 (B5GS26)
